microRNA: hsa-miR-450b-3p
Species: Mus musculus
Database: miRTarBase
Content: experimentally tested microRNA to target interactions; genes are those of the organism named

Weak evidence from HITS-CLIP聽, PMID 24038734 (1):
Pxdn
